Reaction: (2-aminoethyl)phosphonate + H2O2 = H(+) + ethanolamine + phosphate
Mass and charge balanced.

The same reaction in each source database:
- KEGG: 2-Aminoethylphosphonate + Hydrogen peroxide <=> Ethanolamine + Orthophosphate
- ModelSEED: H2O2 + Ciliatine = Phosphate + H+ + Aminoethanol
- VMH: hydrogenphosphate + Ethanolamine => Hydrogen peroxide + (2-Aminoethyl)phosphonate

Names: R04248
EC numbers: 4.99.1.-
Source identifiers: KEGG R04248, ModelSEED rxn02962, VMH ETHAP
MetaNetX MNXR108757
